# Ccnd3 (cyclin D3)

Organism: Mus musculus
Source: PhosphoSitePlus regulatory sites

Modified sites with a known effect (1):
- T283 phosphorylation: QGPSQTStPTDVTAI | function: protein degradation; ubiquitination; intracellular localization | process: cell cycle regulation; carcinogenesis, inhibited; cell growth, inhibited; cell differentiation, induced; transcription, inhibited | PMID 17709384; 26008897; 33332554

Protein type: Activator; Cell cycle regulation; Nuclear receptor co-regulator
UniProt: P30282
